(R)-3-hydroxyvaleryl-CoA (cpd23920) in ModelSEED biochemistry

formula C26H40N7O18P3S, charge -4, mass 867.0; SMILES CC[C@@H](O)CC(=O)SCCNC(=O)CCNC(=O)[C@H](O)C(C)(C)COP(=O)([O-])OP(=O)([O-])OC[C@H]1O[C@@H](n2cnc3c(N)ncnc32)[C@H](O)[C@@H]1OP(=O)([O-])[O-]; InChIKey YYGYPCRWZMLSGK-MXYRDGFCSA-J

Synonyms: (3R)-3-hydroxypentanoyl-CoA; (3R)-3-hydroxyvaleryl-CoA; (3R)-hydroxyvaleryl-CoA(4-); (R)-3-hydroxyvaleryl-CoA(4-); D-beta-hydroxyvaleryl-CoA

MetaCyc CPD-13533; ChEBI 138587

Formed in:
- H2O + Pent-2-enoyl-CoA <=> (R)-3-hydroxyvaleryl-CoA (rxn46675)
Consumed in:
- NADPH + (R)-3-hydroxyvaleryl-CoA => NADP + 3 H+ + beta-ketovaleryl-CoA (rxn23002, EC 1.1.1.36)
- NADP + (R)-3-hydroxyvaleryl-CoA <=> NADPH + H+ + beta-ketovaleryl-CoA (rxn46552)
- H2O + (R)-3-hydroxyvaleryl-CoA => CoA + H+ + (3R)-3-hydroxypentanoate (rxn53821)